# Progestin and Adiponectin Membrane Receptors
Organism: Homo sapiens
Source: HPMR, subsubclass

Members (17):
ADIPOR1, ADIPOR2, GPR107, GPR108, GPR137B, GPR137C, GPR155, GPR75, GPR89A, PAQR3, PAQR5, PAQR6, PAQR7, PAQR9, TM7SF3, TMEM181, WLS